# trehalose/maltose transport system permease protein
KEGG ortholog K10237
Symbol: thuF, sugA

## Pathways
* ABC transporters (map02010)

## Functional classification
* KEGG Orthology (KO) > Brite Hierarchies > Protein families: signaling and cellular processes > Transporters
* Transporters > ABC transporters, prokaryotic type > Saccharide, polyol, and lipid transporters > Trehalose/maltose transporter

## Genes in model organisms
* Mycobacterium tuberculosis H37Rv: sugA

## Cross-references
* COG: COG1175
* TC: 3.A.1.1

## References
* Schneider E. ABC transporters catalyzing carbohydrate uptake. Res Microbiol 152:303-10 (2001) doi:10.1016/S0923-2508(01)01201-3
* Jensen JB et al. Redundancy in periplasmic binding protein-dependent transport systems for trehalose, sucrose, and maltose in Sinorhizobium meliloti. J Bacteriol 184:2978-86 (2002) doi:10.1128/JB.184.11.2978-2986.2002
* Kalscheuer R et al. Trehalose-recycling ABC transporter LpqY-SugA-SugB-SugC is essential for virulence of Mycobacterium tuberculosis. Proc Natl Acad Sci U S A 107:21761-6 (2010) doi:10.1073/pnas.1014642108
